Organism: Homo sapiens
Source: GPCRdb, functional category of intercellular communication
Parent category: receptor

Members (1):
- OXGR1

Category: class a rhodopsin alicarboxylic acid oxoglutarate